SynGO synapse annotation of Prrt2
GO-CAM causal activity model. Organism: Mus musculus.
Rationale: Fig 1E: Co-immunostaining for PRRT2 and presynaptic protein SYP on brain slices indicated similar expression patterns. Fig 1F-G: Post-embedding immunogold labelling for electron microscopy showed PRRT2 immunoreaction product in the presynaptic structures. Fig 1H: Immunoblots of isolated fractions from mouse brain lysates show that PRRT2 does not exist in the postsynaptic density. SYP, SNAP25 and PSD95 were used as protein markers to validate different ultrasynaptic compartments. Figure S1: Literal: The specificity of the antibodies was verified by western blotting with lysates from cultured mouse cortical neurons and the results indicate that the immunostained band at 65 kDa indeed represents the endogenous PRRT2.. Experimental description: The Prrt2Stop knock-in mutant mice were generated in a C57BL/6J background by CRISPR/Cas-mediated genome editing. The IHC, EM experiments were conducted in C57BL/6J mouse.
Gene products: Prrt2

Annotated activities:
1. activity of Prrt2 [cell fractionation, cell-based assay, confocal microscopy, electron microscopy, immunodetection assay, qualitative western immunoblotting: PMID 29056747]
   occurs in: presynaptic membrane [PMID 29056747]